Neurosporaxanthin biosynthesis, fungi, lycopene => neurosporaxanthin
KEGG module M01042
Type: Pathway module

[Reaction steps]
(1) Lycopene => 3,4-Dehydrolycopene. Lycopene + Reduced acceptor + Oxygen <=> 3,4-Dehydrolycopene + Acceptor + H2O (R07518, EC 1.3.99.30); catalysed by phytoene desaturase (3,4-didehydrolycopene-forming) (AL1, K15745).
(2) 3,4-Dehydrolycopene => Torulene. 3,4-Dehydrolycopene <=> Torulene (R10508, EC 5.5.1.19); catalysed by 15-cis-phytoene synthase / lycopene beta-cyclase (AL2, K17841).
(3) Torulene => 4'-Apo-beta,psi-caroten-4'-al. Torulene + Oxygen <=> 4'-Apo-beta,psi-caroten-4'-al + 3-Methyl-2-butenal (R09782, EC 1.13.11.59); catalysed by torulene dioxygenase (carT, CAO-2, K17842).
(4) 4'-Apo-beta,psi-caroten-4'-al => Neurosporaxanthin. 4'-Apo-beta,psi-caroten-4'-al + NAD+ + H2O <=> Neurosporaxanthin + NADH + H+ (R09783, EC 1.2.1.82); catalysed by beta-apo-4'-carotenal oxygenase (carD, K17819).

[Required orthologs, block by block]
(1) phytoene desaturase (3,4-didehydrolycopene-forming) (AL1, K15745)
(2) 15-cis-phytoene synthase / lycopene beta-cyclase (AL2, K17841)
(3) torulene dioxygenase (carT, CAO-2, K17842)
(4) beta-apo-4'-carotenal oxygenase (carD, K17819)

[Logical definition]
K15745 K17841 K17842 K17819

[Pathways]
- Carotenoid biosynthesis (map00906)
- Metabolic pathways (map01100)
- Biosynthesis of secondary metabolites (map01110)
